Ligand: Z55627844
Type: synthetic organic

Targets:
regulator of G-protein signaling 12 [RGS12] (inhibitor, inhibition; pIC50 4.7; human; PMID 40667230)
regulator of G-protein signaling 14 [RGS14] (inhibitor, inhibition; pIC50 5.4; human; PMID 40667230)